LY686017
Gerbillinae, Comparative Toxicogenomics Database, MeSH C527551

LY686017 binds to protein:
- TACR1 (PMID 20018493)

Effects on cell and tissue processes:
- LY686017 affects social behavior, in Foot (PMID 20018493)
- LY686017 inhibits the reaction [GR 73632 affects social behavior], in Foot (PMID 20018493)
